RHEA:81011: 3,4-dihydroxy-5-methoxyphenethylamine + S-adenosyl-L-methionine = N-methyl-3,4-dihydroxy-5-methoxyphenethylamine + S-adenosyl-L-homocysteine + H(+)

Left side:
- 3,4-dihydroxy-5-methoxyphenethylamine [3,4-dihydroxy-5-methoxyphenethylaminium]: CHEBI:231763; formula C9H14NO3, charge 1; SMILES COc1cc(CC[NH3+])cc(O)c1O
- S-adenosyl-L-methionine [S-adenosyl-L-methionine zwitterion]: CHEBI:59789; formula C15H23N6O5S, charge 1; SMILES C[S+](CC[C@H]([NH3+])C(=O)[O-])C[C@H]1O[C@@H](n2cnc3c(N)ncnc32)[C@H](O)[C@@H]1O
Right side:
- N-methyl-3,4-dihydroxy-5-methoxyphenethylamine [N-methyl-3,4-dihydroxy-5-methoxyphenethylaminium]: CHEBI:231775; formula C10H16NO3, charge 1; SMILES C[NH2+]CCc1cc(O)c(O)c(OC)c1
- S-adenosyl-L-homocysteine [S-adenosyl-L-homocysteine zwitterion]: CHEBI:57856; formula C14H20N6O5S, charge 0; SMILES Nc1ncnc2c1ncn2[C@@H]1O[C@H](CSCC[C@H]([NH3+])C(=O)[O-])[C@@H](O)[C@H]1O
- H(+) [hydron]: CHEBI:15378; formula H, charge 1; SMILES [H+]
Reaction SMILES (left to right): COC1=CC(CC[NH3+])=CC(O)=C1O.C[S+](CC[C@H]([NH3+])C(=O)[O-])C[C@H]1O[C@@H](N2C=NC3=C2N=CN=C3N)[C@H](O)[C@@H]1O>>C[NH2+]CCC1=CC(O)=C(O)C(OC)=C1.NC1=NC=NC2=C1N=CN2[C@@H]1O[C@H](CSCC[C@H]([NH3+])C(=O)[O-])[C@@H](O)[C@H]1O.[H+]
Status: approved, chemically balanced.

Enzymes curated in Swiss-Prot (1 proteins, 1 organisms):
- Lophophora williamsii (Peyote) (Echinocactus williamsii): NMT1, Tyramine N-methyltransferase 1 (A0AA51VIL7; physiological direction left-to-right; experimental; PMID:38835170)

Literature: PMID:37675639, PMID:38835170
